Different components of shelterin are dedicated to different aspects of the end-protection problem
How Telomeres Solve the End-Protection Problem. Titia de Lange. Science. ;326(5955):948. PMC2819049, Fig. 3

Different components of shelterin are dedicated to different aspects of the end-protection problem. TRF2 represses the ATM kinase signaling pathway (A), whereas POT1 ensures that the ATR kinase is not activated (B). In addition, TRF2 is the main repressor of NHEJ at telomeres, although POT1 contributes to the repression of NHEJ, especially after DNA replication. Both TRF2 and POT1 function to block HDR at telomeres (not shown). TRF2 is proposed to block NHEJ and ATM kinase signaling by forming the t-loop. In the t-loop structure (A), the telomere end is hidden from the DNA end sensor MRN that activates the ATM kinase pathway (MRN), and the Ku70/80 ring (which initiates NHEJ) will not be able to load onto the chromosome end. In (B), POT1 is proposed to block ATR kinase signaling by preventing the binding of RPA, the single-stranded DNA binding protein that activates the ATR kinase pathway. POT1 could block RPA from binding to the single-stranded telomeric DNA either when present at the telomere terminus (as shown) or when exposed in the D loop of the t-loop configuration.

Automatic matches of the figure's words to Homo sapiens gene names (unchecked): POT1, ATR, ATM
